Organism: Escherichia coli K-12 MG1655
General function: transcription, DNA-templated
Specific function: Potential regulator protein for the acrEF/envCD genes.

Gene Ontology
Function: DNA binding; negative regulation of transcription, DNA-templated; protein-DNA complex; response to drug; sequence-specific DNA binding transcription factor activity; transcription, DNA-templated

Protein: Probable acrEF/envCD operon repressor (envR, b3264, UniProt P0ACT2)